A compound

## Properties
  Formula: C19H24O5
  Exact mass: 332.1624
  Mol weight: 332.39

## Reactions
  Gibberellin A9 + 2-Oxoglutarate + Oxygen <=> this compound + Succinate + CO2 (R06337, EC 1.14.11.13)
  this compound <=> Gibberellin A51-catabolite (R06343, EC 1.14.11.13)

## Pathways
  Diterpenoid biosynthesis (map00904)
  Biosynthesis of secondary metabolites (map01110)

## Classification
  Lipids > PR  Prenol lipids > PR01 Isoprenoids > PR0104 C20 isoprenoids (diterpenes) > PR010417 Gibberellins
  Phytochemical compounds > Terpenoids > Diterpenoids (C20) > Gibberellins

Name of this compound: Gibberellin A51
KEGG compound C11865

## Cross-references
  CAS: 56978-14-4
  PubChem: 14027
  LIPIDMAPS: LMPR0104170022
  KNApSAcK: C00000051
  NIKKAJI: J4.776G
